GMP biosynthesis in Alkalilimnicola ehrlichii (strain ATCC BAA-1101 / DSM 17681 / MLHE-1)

Class: Purine metabolism

Sub-pathway: GMP from XMP (L-Gln route)
Step 1 of 1: GMP synthase [glutamine-hydrolyzing], gene guaA (Mlg_1016), UniProt Q0A9W8, EC 6.3.5.2
  XMP + L-glutamine + ATP + H2O = GMP + L-glutamate + AMP + diphosphate + 2 H(+) [RHEA:11680]
  Evidence for the pathway: by sequence model
